One subsystem of OptFlux repository model iFap484, a genome-scale metabolic model of Faecalibacterium prausnitzii: 5 reactions and 6 genes.

reaction | equation | compartment | EC | gene rule | PMID
UDPgalactopyranose mutase | UDPgalactose_C15H24N2O17P2 → UDP-D-galacto-1,4-furanose_C15H22N2O17P2 | cytosol | 5.4.99.9 | FAEPRAA2165_01246 | -
glucose-1-phosphate thymidylyltransferase | H+ + D-Glucose 1-phosphate_C6H13O9P + dTTP_C10H17N2O14P3 → Diphosphate_H4O7P2 + dTDPglucose_C16H26N2O16P2 | cytosol | 2.7.7.24 | FAEPRAA2165_03480 | -
dTDPglucose 4,6-dehydratase | dTDPglucose_C16H26N2O16P2 → H2O_H2O + dTDP-4-dehydro-6-deoxy-D-glucose_C16H22N2O15P2 | cytosol | 4.2.1.46 | FAEPRAA2165_03483 | -
dTDP-4-dehydrorhamnose 3,5-epimerase | dTDP-4-dehydro-6-deoxy-D-glucose_C16H22N2O15P2 → dTDP-4-dehydro-6-deoxy-L-mannose_C16H24N2O15P2 | cytosol | 5.1.3.13 | FAEPRAA2165_02978 | -
dTDP-4-dehydrorhamnose reductase | H+ + NADPH_C21H30N7O17P3 + dTDP-4-dehydro-6-deoxy-L-mannose_C16H24N2O15P2 → NADP+_C21H28N7O17P3 + dTDP-L-rhamnose_C16H26N2O15P2 | cytosol | 1.1.1.133 | FAEPRAA2165_02430 and FAEPRAA2165_03481 | -

Subsystem: Polyketide sugar unit biosynthesis